Organism: Escherichia coli K-12 MG1655
Location: Cytoplasm (Potential)
General function: Involved in phosphoenolpyruvate-dependent sugar phosphotransferase system
Specific function: The phosphoenolpyruvate-dependent sugar phosphotransferase system (sugar PTS), a major carbohydrate active -transport system, catalyzes the phosphorylation of incoming sugar substrates concomitantly with their translocation across the cell membrane

Pathways:
Amino sugar and nucleotide sugar metabolism (ec00520); Ascorbate and aldarate metabolism (ec00053); Fructose and mannose metabolism (ec00051); Galactose metabolism (ec00052); Glycolysis / Gluconeogenesis (ec00010); Metabolic pathways (eco01100); Microbial metabolism in diverse environments (ec01120); Pentose phosphate pathway (ec00030); Starch and sucrose metabolism (ec00500)

Reactions:
Protein N(pi)-phospho-L-histidine + Sugar <=> Protein histidine + Sugar phosphate (R03076)
Protein EIIA N(pi)-phospho-L-histidine + protein EIIB => protein EIIA + protein EIIB N(pi)-phospho-L-histidine/cysteine
Protein N(pi)-phospho-L-histidine + Ascorbic acid <=> Protein histidine + L-Ascorbate 6-phosphate

Metabolites:
Ascorbic acid; L-Ascorbate 6-phosphate

Gene Ontology:
Component: cell part; integral to membrane; intrinsic to membrane; membrane part
Process: carbohydrate transport; establishment of localization; phosphoenolpyruvate-dependent sugar phosphotransferase system; transport

References:
PMID 9278503, PMID 8202364, PMID 16738553

Protein: Putative phosphotransferase enzyme IIA component yadI (yadI, b0129, UniProt P36881); also called Putative PTS system EIIA component